rifamycin SV hemiaminal (cpd38270) in ModelSEED biochemistry

formula C37H47NO13, charge 0; SMILES CO[C@H]1/C=C/O[C@@]2(C)Oc3c(C)c(O)c4c(c3C2=O)C(=O)CC(O)(NC(=O)/C(C)=C\C=C\[C@H](C)[C@H](O)[C@@H](C)[C@@H](O)[C@@H](C)[C@H](OC(C)=O)[C@@H]1C)C4=O; InChIKey AAKRIEKOUHSHTJ-PYQVGWJQSA-N

Synonyms: (2S,12Z,14E,16S,17S,18R,19R,20R,21S,22R,23S,24E)-21-acetoxy-7,9,17,19-tetrahydroxy-23-methoxy-2,4,12,16,18,20,22-heptamethyl-1,6,11-trioxo-1,2,6,7-tetrahydro-2,7-(epoxypentadeca[1,11,13]trienoimino)naphtho[2,1-b]furan-5-olate

ChEBI 142726

Formed in:
- NADPH + 2 H+ + Rifamycin + FADH2-C4alpha-hydroperoxide <=> H2O + NADP + FADH2 + rifamycin SV hemiaminal (rxn54512)
- NADH + 2 H+ + Rifamycin + FADH2-C4alpha-hydroperoxide <=> H2O + NAD + FADH2 + rifamycin SV hemiaminal (rxn54528)
Consumed in:
- rifamycin SV hemiaminal <=> H+ + rifamycin SV ortho-naphthoquinone carboxamide (rxn54517)